MNXR175631: extensin peroxidase

Reaction: a phenolic donor + H2O2 = 2 a phenolic radical donor + 2 H2O
Not balanced or not checked.
Compounds:
- a phenolic donor (MNXM20414; chebi:139520), C6H5O*, charge 0, SMILES [*]C1=CC=C(O)C=C1
- H2O2 (MNXM732620; chebi:16240), H2O2, charge 0, SMILES [H]OO[H]
- a phenolic radical donor (MNXM20417; chebi:139521), C6H4O*, charge 0, SMILES [*]C1=CC=C([O])C=C1
- H2O (WATER; mnx:WATER), H2O, charge 0, SMILES [H]O[H]
EC numbers: 1.11.1.7 (peroxidase)

The same reaction in each source database:
- ModelSEED rxn20520 (extensin peroxidase; Japanese radish peroxidase; MPO; PEROXID-RXN.c; donor:hydrogen-peroxide oxidoreductase; eosinophil peroxidase; guaiacol peroxidase; heme peroxidase; horseradish peroxidase (HRP); lactoperoxidase; myeloperoxidase; oxyperoxidase; peroxidase; phenolic donor:hydrogen-peroxide oxidoreductase; plant peroxidase; protoheme peroxidase; pyrocatechol peroxidase; scopoletin peroxidase; scopoletin peroxidase, Coprinus cinereus peroxidase, Arthromyces ramosus peroxidase; soybean peroxidase (SBP); thiocyanate peroxidase; verdoperoxidase): H2O2 + Phenolic-Donors = 2 H2O + 2 Phenoxyl-rad-of-phenolic-donors
- ModelSEED rxn20521 (extensin peroxidase; Japanese radish peroxidase; MPO; PEROXID-RXN.p; donor:hydrogen-peroxide oxidoreductase; eosinophil peroxidase; guaiacol peroxidase; heme peroxidase; horseradish peroxidase (HRP); lactoperoxidase; myeloperoxidase; oxyperoxidase; peroxidase; phenolic donor:hydrogen-peroxide oxidoreductase; plant peroxidase; protoheme peroxidase; pyrocatechol peroxidase; scopoletin peroxidase; scopoletin peroxidase, Coprinus cinereus peroxidase, Arthromyces ramosus peroxidase; soybean peroxidase (SBP); thiocyanate peroxidase; verdoperoxidase): H2O2 + Phenolic-Donors = 2 H2O + 2 Phenoxyl-rad-of-phenolic-donors
- ModelSEED rxn38250 (scopoletin peroxidase; Japanese radish peroxidase; MPO; PEROXID-RXN.d; donor:hydrogen-peroxide oxidoreductase; eosinophil peroxidase; extensin peroxidase; guaiacol peroxidase; heme peroxidase; horseradish peroxidase (HRP); lactoperoxidase; myeloperoxidase; oxyperoxidase; peroxidase; phenolic donor:hydrogen-peroxide oxidoreductase; plant peroxidase; protoheme peroxidase; pyrocatechol peroxidase; scopoletin peroxidase, Coprinus cinereus peroxidase, Arthromyces ramosus peroxidase; soybean peroxidase (SBP); thiocyanate peroxidase; verdoperoxidase): H2O2 + Phenolic-Donors = 2 H2O + 2 Phenoxyl-rad-of-phenolic-donors
- ModelSEED rxn38251 (scopoletin peroxidase; Japanese radish peroxidase; MPO; PEROXID-RXN.e; donor:hydrogen-peroxide oxidoreductase; eosinophil peroxidase; extensin peroxidase; guaiacol peroxidase; heme peroxidase; horseradish peroxidase (HRP); lactoperoxidase; myeloperoxidase; oxyperoxidase; peroxidase; phenolic donor:hydrogen-peroxide oxidoreductase; plant peroxidase; protoheme peroxidase; pyrocatechol peroxidase; scopoletin peroxidase, Coprinus cinereus peroxidase, Arthromyces ramosus peroxidase; soybean peroxidase (SBP); thiocyanate peroxidase; verdoperoxidase): H2O2 + Phenolic-Donors = 2 H2O + 2 Phenoxyl-rad-of-phenolic-donors
- ModelSEED rxn38252 (scopoletin peroxidase; Japanese radish peroxidase; MPO; PEROXID-RXN.n; donor:hydrogen-peroxide oxidoreductase; eosinophil peroxidase; extensin peroxidase; guaiacol peroxidase; heme peroxidase; horseradish peroxidase (HRP); lactoperoxidase; myeloperoxidase; oxyperoxidase; peroxidase; phenolic donor:hydrogen-peroxide oxidoreductase; plant peroxidase; protoheme peroxidase; pyrocatechol peroxidase; scopoletin peroxidase, Coprinus cinereus peroxidase, Arthromyces ramosus peroxidase; soybean peroxidase (SBP); thiocyanate peroxidase; verdoperoxidase): H2O2 + Phenolic-Donors = 2 H2O + 2 Phenoxyl-rad-of-phenolic-donors
